Zur2 regulon
Verminephrobacter eiseniae EF01-2, RegPrecise 3

Biological process: Zinc homeostasis
Effector: Zinc ion, (Zn2+)
Regulator family: FUR
Regulator locus tag: Veis_3389
Regulog: Zur2 - Comamonadaceae
Regulator type: Transcription factor
Regulation mode: repressor
Size: 4 genes in 2 operons
Method: comparative genomics reconstruction; positions are relative to the first gene's start codon

Regulated operons:
- zur2. Site: TTTTTCATGGGCCAGATGATAGT at -98 (score 6.1). Genes: zur2 (Veis_3389): Zinc uptake regulation protein Zur.
- znuC-znuB-znuA. Site: ACTATCATCTGGCCCATGAAAAA at -143 (score 6.1). Genes: znuC (Veis_3390): Zinc ABC transporter, ATP-binding protein ZnuC; znuB (Veis_3391): Zinc ABC transporter, inner membrane permease protein ZnuB; znuA (Veis_3392): Zinc ABC transporter, periplasmic-binding protein ZnuA.
